MET-driven RTKI therapy resistance
Redundancy in Growth Factor Receptor Signaling in Adult Astrocytoma Resistance to Small-Molecule Tyrosine Kinase Inhibitors. Roxana Radu, et al. Int J Mol Sci. 2026 Feb;27(3). PMC12897831, F2

MET-driven RTKI therapy resistance. RTKIs induce CAF-derived hepatocyte growth factor (HGF) and MET overexpression, maintaining downstream signaling for tumor growth. Several MET intracellular signaling pathways, including PI3K/Akt/mTOR, RAS/RAF/MEK, JAK/STATs, and ERK/FRA1/HEY1, collaborate to induce cell proliferation and survival, migration, invasion, metastasis, angiogenesis, stromal cell communication, and cancer cell stemness, finally resulting in RTKI therapeutic resistance. Sharp arrows (→) indicate stimulation

Automatic matches of the figure's words to Homo sapiens gene names (unchecked): HGF, SOX2, NANOG, KLF4
